CDP-diacylglycerol biosynthesis II

Organism: Arabidopsis thaliana
Source: AraCyc PMN 17

Identifier: PWY0-1319
Pathway class: CDP-diacylglycerol Biosynthesis
Part of: phosphatidylglycerol biosynthesis I; superpathway of phospholipid biosynthesis II (plants)
Linked pathways: a CDP-diacylglycerol -> phosphatidylserine and phosphatidylethanolamine biosynthesis I; glycerone phosphate -> glycolysis I (from glucose 6-phosphate)
References: PMID 16774646, 9370311

Summary:
Supporting evidence for this pathway in Arabidopsis thaliana col: This pathway is on the list of Common Viridiplantae Pathways (CVP) generated for the COMET project, which includes pathways that are thought to be present in all or most Viridiplantae species including algae. All UPP pathways are automatically imported into databases regardless of Pathologic predictions. Summary from MetaCyc: General Background Phospholipids are important membrane components. Most of the phospholipids belong to the category of phosphoglycerides. The simplest phosphoglycerides, which are known as phosphatidate (or diacylglycerol phosphate), are composed of a glycerol molecule attached to two fatty acids and one phosphate group. The carboxyl group of each fatty acid is esterified to the hydroxyl groups on carbon-1 and carbon-2 of the glycerol molecule, while the phosphate group is attached to carbon-3 by an ester link. Phosphatidates are precursors for many phosphoglycerides found in animals, plants and yeast, including a phosphatidylinositol, a 3-O-sn-phosphatidyl-L-serine, an L-1-phosphatidylethanolamine, and a cardiolipin. As part of the synthesis of phosphoglycerides, either the phosphatidate or the modifying compound need to be activated by CTP. In some cases, the modifying compound is activated, as in the case of choline and ethanolamine, which form CDP-choline and CDP-ethanolamine, respectively. However, in the case of other compounds, such as L-serine and myo-inositol, the phosphatidate is activated first, forming a CDP-diacylglycerol, which then reacts with the modifying compound to form the phosphoglyceride. About This Pathway This pathway describes the biosynthesis of a CDP-diacylglycerol in some Gram-negative bacteria (primarily the Gammaproteobacteria) as well as the chloroplasts of green plants. In this pathway the production of the intermediate a 1-acyl-sn-glycerol 3-phosphate is catalyzed by a type of the membrane-bound enzyme glycerol-3-phosphate acyltransferase that uses an acyl-[acyl-carrier protein] as the acyl donor. Bacteria enzymes that can utilze an acyl-[acyl-carrier protein] are found only in some Gram-negative bacteria. They are encoded by the EG10740 gene, and can also utilize a long-chain acyl-CoA thioesters. The plasitidic enzyme can use only an acyl-[acyl-carrier protein] [PMID 9370311]. The addition of the second acyl moiety is catalyzed by 1-acylglycerol-3-phosphate O-acyltransferase. The bacterial enzyme, which is universally expressed in all bacteria, is encoded by EG11377. As in the case of PlsB, it can utilize either a fatty acyl-[acp] or an acyl-CoA thioester as the acyl donor. A pathway that describes the usage of acyl-CoA donors can be found at CDP-diacylglycerol biosynthesis I. It should be noted that most bacteria utilize a different route for the synthesis of a 1-acyl-sn-glycerol 3-phosphate, as described in CDP-diacylglycerol biosynthesis III. More information can be found in superpathway of phospholipid biosynthesis II (plants).

Steps:
1. glycerone phosphate + NAD(P)H + H+ => sn-glycerol 3-phosphate + NAD(P)+ (EC 1.1.1.94; GLYC3PDEHYDROGBIOSYN-RXN)
   enzyme: glycerol-3-phosphate dehydrogenase (NAD(P)+), encoded by GPDHp (AT5G40610); located in chloroplast. Note: GPDHp is one of the plastidic glycerol-3-phosphate dehydrogenases found in Arabidopsis thaliana. Its enzyme activity was confirmed through complementation of the gpsA mutant from E.coli and from in vitro enzymatic analyses. The N-terminal 55 amino acids of this protein were sufficient to direct a GFP fusion protein to the chloroplasts in mesophyll protoplasts.
2. an acyl-[acyl-carrier protein] + sn-glycerol 3-phosphate => a 1-acyl-sn-glycerol 3-phosphate + a soluble [acyl-carrier protein] (EC 2.3.1.15; RXN-10462)
   no enzyme is linked to this step in the database
3. a 1-acyl-sn-glycerol 3-phosphate + an acyl-[acyl-carrier protein] => a 1,2-diacyl-sn-glycerol 3-phosphate + a soluble [acyl-carrier protein] (EC 2.3.1.51; 1-ACYLGLYCEROL-3-P-ACYLTRANSFER-RXN)
   enzyme: lysophosphatidate acyltransferase, encoded by ATS2 (AT4G30580)
4. CTP + a 1,2-diacyl-sn-glycerol 3-phosphate + H+ => a CDP-diacylglycerol + pyrophosphate (EC 2.7.7.41; CDPDIGLYSYN-RXN)
   enzyme: NAD(P)H-quinone oxidoreductase subunit 5, chloroplastic, encoded by ATCG01010
   enzyme: phosphatidate cytidylyltransferase, encoded by AT3G47630, CDS2 (AT4G22340), CDS3 (AT4G26770)
   enzyme: phosphatidate cytidylyltransferase, encoded by CDS4 (AT2G45150), CDS5 (AT3G60620); located in plastid membrane, plastid
   enzyme: CDP-diacylglycerol synthase, encoded by CDS1 (AT1G62430); evidence: PMID 9085581. Note: A cDNA was cloned for the Arabidopsis CDP-diacylglycerol synthase (CDS). The CDS protein sequence does not contain any organelle targeting signal. The enzyme activity encoded by this clone was demonstrated by herterologous expression in E. coli. No further enzyme property information is available.

Genes (10): GPDHp, ATS2, ndhF, AT3G47630, CDS4, CDS5, CDS1, CDS2, AT4G26770, ATS1
